# RYR2 gain-of-function mutation
KEGG variant 6262v2, Homo sapiens
Type: Gain of function
Gene: RYR2  ryanodine receptor 2

[Variations]
* mutations; OmimVar: 180902

[Networks]
* Calcium signaling (nt06528)

[Diseases]
* Catecholaminergic polymorphic ventricular tachycardia (H01019)

[References]
* Fowler ED and Zissimopoulos S. Molecular, Subcellular, and Arrhythmogenic Mechanisms in Genetic RyR2 Disease. Biomolecules 12:1030 (2022) doi:10.3390/biom12081030
* Rampazzo A. Genetic bases of arrhythmogenic right ventricular Cardiomyopathy. Heart Int 2:17 (2006) doi:10.4081/hi.2006.17
